PEX3 (peroxisomal biogenesis factor 3)
Signalling relations curated in SPIKE. Organism: Homo sapiens.

Interacts with: PEX26 (Y2H) [PMID 17145710]; PEX19 (IP) [PMID 12096124, 16189514]; PEX16 (Y2H) [PMID 17145710]